1,4-androstadiene-3,17-dione
Bos taurus, Comparative Toxicogenomics Database, MeSH C006573

1,4-androstadiene-3,17-dione results in decreased expression of mRNA:
- CYP1A1 (PMID 22713311)

Interactions in context:
- [boldenone co-treated with 1,4-androstadiene-3,17-dione] results in increased expression of CYP4A11 mRNA (PMID 22713311)
